IL12B: innate immunity interactions
Curated in InnateDB. Organism: Homo sapiens.

- Complex of 3 interactors (physical association). solid phase assay, PMID 12023369
- Complex of 3 interactors (physical association; IL12A dna). competition binding, fibroblast, kidney, PMID 7911493; competition binding, fibroblast, kidney, PMID 8943050; fluorescence-activated cell sorting, PMID 11114383
- Complex of 3 interactors (physical association; IL12A dna). competition binding, fibroblast, kidney, PMID 8943050
- Disulfide bond between IL12B and IL12A (disulfide bond). x-ray crystallography, PMID 10899108
- Disulfide bond between IL12B and IL12B (disulfide bond). comigration in non denaturing gel electrophoresis, PMID 7527811
- Disulfide bond between IL23A and IL12B (disulfide bond). anti tag coimmunoprecipitation, embryonic kidney cell line, PMID 11114383; anti bait coimmunoprecipitation, embryonic kidney cell line, PMID 11114383
- EP300 interacts with IL12B (physical association). chromatin immunoprecipitation assays, T cell, T-lymphocyte cell line, PMID 15286281
- IL12B interacts with CEBPB (transcriptional regulation; IL12B dna). chromatin immunoprecipitation assay, macrophage, PMID 24012417
- IL12B interacts with CREBBP (transcriptional regulation; IL12B dna). chromatin immunoprecipitation assay, macrophage, PMID 24012417
- IL12B interacts with EP300 (transcriptional regulation; IL12B dna). chromatin immunoprecipitation assay, macrophage, PMID 24012417
- IL12B interacts with IL12A (physical association; IL12A dna). coimmunoprecipitation, PMID 10779781; comigration in non denaturing gel electrophoresis, fibroblast, kidney, PMID 7527811
- IL12B interacts with IRF1 (transcriptional regulation; IL12B dna). chromatin immunoprecipitation assay, macrophage, PMID 24012417
- IL12B interacts with Irf1 (physical association). affinity chromatography technology, macrophage, ascites, PMID 10861061; unspecified method, PMID 9497375
- IL12B interacts with Irf8 (transcriptional regulation). affinity chromatography technology, macrophage, ascites, PMID 10861061
- IL12B interacts with POLR2A (transcriptional regulation; IL12B dna). chromatin immunoprecipitation assay, macrophage, PMID 24012417
- IL12B interacts with RELA (physical association; IL12B dna). chromatin immunoprecipitation assays, dendritic cell, bone marrow, PMID 19122653; chromatin immunoprecipitation assay, dendritic cell, peripheral blood, PMID 20876114
- IL12B interacts with RELA (transcriptional regulation; IL12B dna). chromatin immunoprecipitation assay, macrophage, PMID 24012417
- IL12B interacts with RELB (physical association; IL12B dna). chromatin immunoprecipitation assays, dendritic cell, bone marrow, PMID 19122653
- IL12B interacts with STAT1 (transcriptional regulation; IL12B dna). chromatin immunoprecipitation assay, macrophage, PMID 24012417
- IL12B interacts with TBP (transcriptional regulation; IL12B dna). chromatin immunoprecipitation assay, macrophage, PMID 24012417
- IL12B physically associates with IL12B (physical association). comigration in non denaturing gel electrophoresis, fibroblast, kidney, PMID 7527811; affinity chromatography technology, fibroblast, kidney, PMID 7527811
- IL12B physically interacts with IL12A (physical interaction; IL12A dna). x-ray crystallography, PMID 10899108
- IL12B physically interacts with RELA (physical interaction; IL12B dna). chromatin immunoprecipitation assays, immature myeloid dendritic cell, peripheral blood mononuclear cell, PMID 12820969
- IL12B physically interacts with RELB (physical interaction; IL12B dna). chromatin immunoprecipitation assays, immature myeloid dendritic cell, peripheral blood mononuclear cell, PMID 12820969
- IL23A interacts with IL12B (physical association). anti tag coimmunoprecipitation, kidney cell line, PMID 11114383; x-ray crystallography, PMID 18708069; x-ray crystallography, epithelial cell, ovary, PMID 18680750; affinity chromatography technology, PMID 11114383
- IRF5 interacts with IL12B (physical association; IL12B dna). chromatin immunoprecipitation assay, monocyte, peripheral blood, PMID 24532789
- IRF5 interacts with IL12B (transcriptional regulation). chromatin immunoprecipitation assay, macrophage, peripheral blood, PMID 21240265
- PARP1 interacts with IL12B (physical association; IL12B dna). chromatin immunoprecipitation assay, mononuclear cell, peripheral blood, PMID 28219892
- REL interacts with IL12B (physical association; IL12B dna). unspecified method, PMID 9497375; chromatin immunoprecipitation assay, dendritic cell, peripheral blood, PMID 20876114
- SP1 interacts with IL12B (transcriptional regulation). chromatin immunoprecipitation assays, monocyte, histiocytic lymphoma cell, PMID 19134014; electrophoretic mobility supershift assay, monocyte, peripheral blood, PMID 19134014